Curated chemical-gene interactions, Comparative Toxicogenomics Database
Organism: Rattus norvegicus

Interactions in context:
- the compound inhibits the reaction [Trifluoperazine results in decreased expression of ACHE protein] (PMID 15232633)

Compound: energostim (MeSH C493512)
